IL2RB (interleukin 2 receptor, beta)
Signalling relations curated in SPIKE. Organism: Homo sapiens.

- Member of: Cytokine receptors (family)
- Upstream: PTPN6 inhibits (-) IL2RB by dephosphorylation [Migone 1998, PMID 9520455]
- Upstream: LCK activates (+) IL2RB by phosphorylation [Delespine-Carmagnat 1999, PMID 10214954]
- Upstream: JAK1 activates (+) IL2RB by phosphorylation [Friedmann 1996, PMID 8700888]
- Interacts with: STAT5B [PMID 10602027]; STAT5A (IP) [PMID 10602027, 16189514]; STAT3 (IP) [PMID 10602027, 16189514]; STAT1 (IP) [PMID 10602027, 16189514]; SYK [PMID 9520455]; LCK (IP) [PMID 2047859, 16189514]; LYN [PMID 1557373]; IL2RG (IP) [PMID 11851401, 16189514]; IL15 (IP) [PMID 16189514]; JAK1 [PMID 7973657]; JAK3 (IP) [PMID 9553136, 16189514]; IL2 [PMID 3095922]; SHC1 (IP) [PMID 10602027, 16189514]; SOCS3 [PMID 10373548]; SOCS1 [PMID 11133764]; GRB2 (IP) [PMID 16189514]; PTPN6 [PMID 9973481]; RAF1 [PMID 1639773]; CISH (IP) [PMID 10514520, 16189514]; RACK1 (IP) [PMID 16189514]; EIF3B [PMID 7693677]